Esrp1 (MGI:MGI:1917326)
Organism: Mus musculus
Type: Gene Ontology causal activity model

Annotated activities:
- Esrp1 acts causally upstream of or within epithelial tube branching involved in lung morphogenesis [genetic interaction: PMID 26371508]
- Esrp1 acts causally upstream of or within alternative mRNA splicing, via spliceosome (input Fgfr2) [genetic interaction: PMID 26371508]
- Esrp1 acts causally upstream of or within alternative mRNA splicing, via spliceosome (input Fgfr3) [genetic interaction: PMID 26371508]
- Esrp1 acts causally upstream of or within branching involved in salivary gland morphogenesis [genetic interaction: PMID 26371508]
- Esrp1 acts causally upstream of or within positive regulation of epithelial cell proliferation (occurs in skin) [genetic interaction: PMID 26371508]
- Esrp1 acts causally upstream of or within alternative mRNA splicing, via spliceosome (input Arhgef11) [genetic interaction: PMID 26371508]
- Esrp1 acts causally upstream of or within alternative mRNA splicing, via spliceosome (input Fgfr1) [genetic interaction: PMID 26371508]